Pathway figure: Metabolic pathways for 2,3-butanediol synthesis in bacteria (modified, based on Magee & Kosaric, 1987)
Paper: The current strategies and parameters for the enhanced microbial production of 2,3-butanediol. Olivier Hakizimana, et al. Biotechnol Rep (Amst). 2020 Mar;25:e00397. PMC6911977, F2

Caption: The metabolic pathways for 2,3-butanediol synthesis in bacteria (modified, based on Magee & Kosaric, 1987). 1, glycolysis and pentose phosphate pathway enzymes; 2, pyruvate kinase; 3, α-acetolactate synthase; 4,α-acetolactate decarboxylase; 5, acetoin reductase (2,3-butanediol dehydrogenase); 6, pyruvate–formate lyase; 7, phospho-transacetylase; 8, acetate kinase; 9, acetaldehyde dehydrogenase; 10, ethanol dehydrogenase; 11, actate dehydrogenase; 12, phosphoenolpyruvate decarboxylase ; 13, malate dehydrogenase; 14, fumarase; 15, succinate dehydrogenase.
